Pigc, phosphatidylinositol glycan anchor biosynthesis, class C (Rattus norvegicus)

Lipid-related gene in the LIPID MAPS Proteome Database (LMP013512). Gene ID 364032. UniProt Q5PQQ4.

Alternate names: phosphatidylinositol N-acetylglucosaminyltransferase subunit C; PIG-C; phosphatidylinositol glycan, class C; phosphatidylinositol-glycan biosynthesis class C protein;
Map Location: 13q22
EC Number: 2.4.1.198
Catalytic Activity: UDP-N-acetyl-D-glucosamine + 1-phosphatidyl- 1D-myo-inositol = UDP + 6-(N-acetyl-alpha-D-glucosaminyl)-1- phosphatidyl-1D-myo-inositol.
Function: Part of the complex catalyzing the transfer of N- acetylglucosamine from UDP-N-acetylglucosamine to phosphatidylinositol, the first step of GPI biosynthesis
Pathway: Glycolipid biosynthesis; glycosylphosphatidylinositol- anchor biosynthesis.
Similarity: Belongs to the PIGC family
Subcellular Location: Endoplasmic reticulum membrane {ECO:0000305}; Multi-pass membrane protein .
Subunit: Associates with PIGA, PIGH, PIGP, PIGQ and DPM2. The latter is not essential for activity (By similarity)
KEGG pathways: Glycosylphosphatidylinositol(GPI)-anchor biosynthesis; Metabolic pathways
Reactome pathways: Metabolism of proteins; Post-translational modification: synthesis of GPI-anchored proteins; Post-translational protein modification; Synthesis of glycosylphosphatidylinositol (GPI)
GO function: phosphatidylinositol N-acetylglucosaminyltransferase activity (IEA)
GO process: GPI anchor biosynthetic process (IEA)
GO component: glycosylphosphatidylinositol-N-acetylglucosaminyltransferase (GPI-GnT) complex (IEA); integral component of membrane (IEA)
Domains: Phosphatidylinositol N-acetylglucosaminyltransferase subunit C